Relations of Saccharomyces cerevisiae L-alpha-amino acid in KEGG, through Pathway Commons
Pathway Commons derived these pairs by rule from the database's reactions. Any PMIDs belong to those reactions, and may not test the pair.

L-alpha-amino acid is used to produce (5-L-glutamyl)-L-amino acid; L-cysteinylglycine.
L-alpha-amino acid reacts with glutathione.